Pathway figure: Detailed signaling pathway of G-protein coupled receptor
Paper: Investigation of cardiovascular protective effect of Shenmai injection by network pharmacology and pharmacological evaluation. Lin Li, et al. BMC Complement Med Ther. 2020;20:112. PMC7158159, Fig. 6
Automatic matches of the figure's words to Homo sapiens gene names (unchecked): FYN, GRK4, SRC, PDK1, GRP, STAT3

Caption: Detailed signaling pathway of G-protein coupled receptor. Targets identified from the 132 common targets were highlighted in purple
